Extracellular exchange in Escherichia coli O83:H1 str. NRG 857C
Subsystem of iNRG857_1313, a genome-scale metabolic model of Escherichia coli O83:H1 str. NRG 857C. It holds 384 reactions.

Boundary reactions, extracellular space, leaves the system: 4-Amino-4-deoxy-L-arabinose modified core oligosaccharide lipid A; Fe(III)dicitrate; Ferric 2,3-dihydroxybenzoylserine; Fe(III)hydroxamate; Fe(III)hydoxamate, unloaded; Ferrichrome; Ferrichrome minus Fe(III); Fe-enterobactin; Generic ferrioxamine-Fe-III; Ferroxamine minus Fe(3); Formate; D-Fructose; Fructoselysine; L-alanine-L-glutamate; D-Fructuronate; L-Fucose; Fumarate; Fusidic acid; D-Glucose 1-phosphate; (R)-Propane-1,2-diol; Sn-Glycero-3-phosphocholine; (S)-Propane-1,2-diol; 1,4-alpha-D-glucan; O-Acetyl-L-serine; Adenine; Adenosine; Adenosylcobalamin; Silver; Agmatine; 2-Oxoglutarate; Beta-Alanine; D-Alanine; L-Alanine; 1,5-Diaminopentane; 2',3'-Cyclic AMP; 2',3'-Cyclic CMP; 2',3'-Cyclic GMP; 2',3'-Cyclic UMP; 2,3-diaminopropionate; Meso-2,6-Diaminoheptanedioate; 2-Dehydro-3-deoxy-D-gluconate; 3,4-Dihydroxyphenylacetaldehyde; D-Alanyl-D-alanine; Sn-Glycero-3-phosphoethanolamine; 3 AMP; 3 CMP; D-Allose; Glycerophosphoglycerol; Allantoin; Guanosine 3 phosphate; 3-hydroxycinnamic acid; 3-Hydroxypropanoate; Sn-Glycero-3-phospho-1-inositol; 3-(3-hydroxy-phenyl)propionate; AMP; N-Acetyl-D-glucosamine(anhydrous)N-Acetylmuramic acid; 3 UMP; Glycerophosphoserine; 4-Aminobutanoate; 4-Hydroxyphenylacetaldehyde; L-Arabinose; Arbutin; Aerobactin minus Fe3; Aerobactin; L-Arginine; L-Ascorbate; 5-Dehydro-D-gluconate; 5-Methylthio-D-ribose; L-alanine-D-glutamate; L-alanine-D-glutamate-meso-2,6-diaminoheptanedioate; L-Asparagine; Arsenite; D-Glucose 6-phosphate; L-Aspartate; L-alanine-D-glutamate-meso-2,6-diaminoheptanedioate-D-alanine; Acetate; Acetoacetate; Acetaldehyde; Biotin; Butyrate (n-C4:0); D-Galactose; Butanesulfonate; N-Acetyl-D-galactosamine; N-Acetyl-D-galactosamine 1-phosphate; Beta D-Galactose; N-Acetyl-D-glucosamine; Cobinamide; N-Acetyl-D-glucosamine 1-phosphate; Cadmium; N-Acetyl-D-mannosamine; Alpha-D-Galactose 1-phosphate; N-Acetylmuramate; Cys Gly; D-Galactarate; Choline; N,N'-diacetylchitobiose; N-Acetylneuraminate; Citrate; Chloramphenicol; CMP; L-Lactate; Lactose; L-Leucine; D-Galactonate; KDO(2)-lipid (A); Cold adapted KDO(2)-lipid (A); Core oligosaccharide lipid A; Core oligosaccharide lipid A diphosphate; Lipoate; L-Lysine; L-Galactonate; L-Lyxose; D-Malate; L-Malate; Maltose; Maltohexaose; Maltopentaose; Coprogen; Coprogen unloaded (no Fe(III)); L-Carnitine; D-Carnitine; Cytosine; Cu+; Hydrogen cyanide; Cyanate; Maltotriose; Maltotetraose; D-Mannose; D-Cysteine; Galactitol; L-Cysteine; Cytidine; Deoxyadenosine; DAMP; Decanoate (n-C10:0); D-Mannose 6-phosphate; 2(alpha-D-Mannosyl)-D-glycerate; Melibiose; Methanol; D-Methionine; L-Methionine; L-methionine-R-sulfoxide; DCMP; Deoxycytidine; Dodecanoate (n-C12:0); DGMP; L-Methionine Sulfoxide; Deoxyguanosine; D-Galacturonate; Dihydroxyacetone.

Boundary reactions, extracellular space, leaves the system: Minocycline; Myo-Inositol hexakisphosphate; DIMP C10H12N4O7P; D-Glucosamine; Deoxyinosine; Dimethyl sulfide; S-Methyl-L-methionine; D-Mannitol; Dimethyl sulfoxide; Dopamine; Methanesulfonate; D-Glucosamine 6-phosphate; Nitrous oxide; Doxorubicin; DTMP; DUMP; Deoxyuridine; (enterobacterial common antigen)x4 core oligosaccharide lipid A; Nicotinate; NMN; Nitric oxide; Nitrite; Phosphoethanolamine KDO(2)-lipid (A); Enterochelin; Gamma-butyrobetaine; Ethanolamine; Ethanesulfonate; Nitrate; Novobiocin; Ethanol; GDP; D-Fructose 6-phosphate; Formaldehyde; (O16 antigen)x4 core oligosaccharide lipid A; Superoxide anion; Octadecanoate (n-C18:0); Octadecenoate (n-C18:1); D-Gluconate; Octanoate (n-C8:0); Sulfite; Ornithine; D-Glucarate; Orotate; Phenylacetaldehyde; Spermidine; Phenethylamine; L-Phenylalanine; Protoheme; Succinate; Sucrose; (R)-Pantothenate; Sulfoacetate; D-Glucuronate; D-tartrate; Propionate (n-C3:0); Propanal; Phenylpropanoate; Phosphonate; L-tartrate; Taurine; D-Glucuronate 1-phosphate; Thiocyanate; L-Proline; L-Prolinylglycine; L-Glutamine; Psicoselysine; O-Phospho-L-serine; Putrescine; Thiamin; L-Threonine; L-Threonine O-3-phosphate; Pyridoxamine; Thymine; Pyridoxal; L-Glutamate; Pyridoxine; Pyruvate; Thymidine; Trimethylamine; Trimethylamine N-oxide; Quinate; Glycine; Alpha-D-Ribose 5-phosphate; Rifampin; D-Ribose; L-Rhamnose; Trehalose; L-Tryptophan; Thiosulfate; D-Sorbitol; Tetradecanoate (n-C14:0); D-Glyceraldehyde; Tetradecenoate (n-C14:1); Tetracycline; D-Serine; L-Serine; Shikimate; Tyramine; Glycine betaine; L-Tyrosine; Sulfur dioxide; Phosphotyrosine; Glycerol; UDP-N-acetyl-D-glucosamine; UDP-N-acetyl-D-galactosamine; (R)-Glycerate; UDPglucose; UDPgalactose; UDP-D-glucuronate; UMP; Glycerol 2-phosphate; Uracil; Urea; Uridine; L-Valine; Xanthine; Xanthosine 5'-phosphate; Glycerol 3-phosphate; Xanthosine; D-Xylose; Glycolate; L-Xylulose; GMP; Guanosine; Oxidized glutathione; Reduced glutathione; GTP; Guanine; Hydrogen; Hydrogen peroxide; Hydrogen sulfide; Hepta-acylated core oligosaccharide lipid A (E. coli); Hepta-acylated KDO(2)-lipid (A); Hexadecanoate (n-C16:0); Hexadecenoate (n-C16:1); Mercury charged 2; L-Histidine; L-Homoserine; Hexanoate (n-C6:0); Hypoxanthine; L-Idonate; L-Isoleucine; IMP; Indole; Myo-Inositol; Inosine; Isethionic acid; KDO(2)-lipid IV(A); D-Lactate; 4-Hydroxyphenylacetate.

Boundary reactions, extracellular space, leaves the system: Formamide; Membrane LPS mixture; Salmochelin-SX; 2-Aminoethylphosphonate; 4-Aminobenzoate; Isocitrate; O-antigen-x20-core-oligosaccharide-lipid-A; Cis-Aconitate; Diacetyl C4H6O2; Salmochelin-S2; Ferrioxamine-B; Tricarballylate; Trithionate; 4-Hydroxy-L-threonine; Ferrioxamine-E-fe; R R 2 3 Butanediol C4H10O2; N Ribosylnicotinamide; Aminoimidazole-riboside; Ribitol; 1-deoxy-D-xylulose; Cellobiose; Ferrioxamine-E; Benzoate; 1,3-Propanediol; 3-Phospho-D-glycerate; D-Arabitol; Phosphoenolpyruvate; Undecaprenyl diphosphate galactose-rhamnose-mannose-abequose; Ferrioxamine-G-fe; Undecaprenyl diphosphate galactose-rhamnose-mannose-abequose-acetyl; L-gulonate; Iron; KO-KDO-LIPID A; Residual-atoms-of-reaction-DMBZIDSYN; Ferrioxamine-G; 2-3-dihydroxybenzoylserine trimer; 3 Hydroxyphenylacetic acid; O6 antigen x4 core oligosaccharide lipid A; Tetrathionate; D Galactosamine; Raffinose; Salmochelin-S4; D-Tagatose; 3 Nitrotyramine; 6 Aminopenicillanic acid; 4 Hydroxyphenylacetic acid; D Arabinose; Penicillin G; Phenylacetic acid; Salicin; Oxaloacetate; Salmochelin-S2-Fe-III; L Cystine; 2-3-dihydroxybenzoylserine trimer-Fe-III; Deoxyribose; Ferrioxamine-B-fe; Salmochelin-S4-Fe-III; D-Glycerate 2-phosphate.

Boundary reactions, extracellular space, both ways: Iron (Fe3+); Calcium; Cob(I)alamin; Chloride; CO2; Co2+; Copper; Magnesium; Manganese; Molybdate; Sodium; Ammonium; Nickel; O2; Fe2+; D-Glucose; Sulfate; Phosphate; Tungstate; Selenate; Selenite; Zinc; H+; H2O; Potassium.

Boundary reactions, extracellular space, closed by default: Chitobiose.